MNXR155679: Chito-oligosaccharide mono-deacetylase

Reaction: N-monoacetylchitobiose 6'-phosphate + acetate = diacetylchitobiose-6'-phosphate + H2O
Not balanced or not checked.
Compounds:
- N-monoacetylchitobiose 6'-phosphate (MNXM1093350; biggM:mchtbs6p)
- acetate (MNXM26; chebi:30089), C2H3O2, charge -1, SMILES CC(=O)[O-]
- diacetylchitobiose-6'-phosphate (MNXM726813; chebi:64883), C16H27N2O14P, charge -2, SMILES CC(=O)N[C@H]1[C@H](O[C@H]2[C@H](O)[C@@H](NC(C)=O)C(O)O[C@@H]2CO)O[C@H](COP(=O)([O-])[O-])[C@@H](O)[C@@H]1O
- H2O (WATER; mnx:WATER), H2O, charge 0, SMILES [H]O[H]

The same reaction in each source database:
- BiGG DC6PDA (Chito-oligosaccharide mono-deacetylase): Acetate + N-monoacetylchitobiose 6'-phosphate = Diacetylchitobiose-6-phosphate + H2O H2O
